RHEA:31519: torulene dioxygenase

Enzyme classification: EC 1.13.11.59, torulene dioxygenase
Equation: torulene + O2 = 4'-apo-beta-carotenal + 3-methyl-2-butenal
Participants:
- torulene: CHEBI:9638; formula C40H54, charge 0; SMILES CC(C)=C/C=C/C(C)=C/C=C/C(C)=C/C=C/C(C)=C/C=C/C=C(C)/C=C/C=C(C)/C=C/C1=C(C)CCCC1(C)C
- O2 [dioxygen]: CHEBI:15379; formula O2, charge 0; SMILES O=O
- 4'-apo-beta-carotenal [4'-apo-β-carotenal]: CHEBI:53157; formula C35H46O, charge 0; SMILES CC1=C(/C=C/C(C)=C/C=C/C(C)=C/C=C/C=C(C)/C=C/C=C(C)/C=C/C=C(\C)C=O)C(C)(C)CCC1
- 3-methyl-2-butenal [3-methylbut-2-enal]: CHEBI:15825; formula C5H8O, charge 0; SMILES CC(C)=CC=O
Reaction SMILES (left to right): CC(C)=C/C=C/C(C)=C/C=C/C(C)=C/C=C/C(C)=C/C=C/C=C(C)/C=C/C=C(C)/C=C/C1=C(C)CCCC1(C)C.O=O>>[H]C(=O)/C(C)=C/C=C/C(C)=C/C=C/C(C)=C/C=C/C=C(C)/C=C/C=C(C)/C=C/C1=C(C)CCCC1(C)C.CC(C)=CC=O
Status: approved, chemically balanced.
Cross-references: MetaCyc RXN-11989; KEGG R09782

Enzymes curated in Swiss-Prot (3 proteins, 3 organisms):
- Fusarium fujikuroi (Bakanae and foot rot disease fungus) (Gibberella fujikuroi): carT, Torulene dioxygenase (A1KQY3; physiological direction left-to-right; experimental; PMID:17493127)
- Gibberella fujikuroi (strain CBS 195.34 / IMI 58289 / NRRL A-6831) (Bakanae and foot rot disease fungus) (Fusarium fujikuroi): carT, Torulene dioxygenase (S0E9A6; physiological direction left-to-right; experimental; PMID:17493127)
- Neurospora crassa (strain ATCC 24698 / 74-OR23-1A / CBS 708.71 / DSM 1257 / FGSC 987): cao-2, Carotenoid dioxygenase (A7UXI1; physiological direction left-to-right; experimental; PMID:17610084)

Literature: PMID:17610084, PMID:17493127, PMID:18812228
